Retinal Iron Overload in Diabetic Retinopathy
Ferroptosis-Mediated Cell-Specific Damage: Molecular Cascades and Therapeutic Breakthroughs in Diabetic Retinopathy. Yan Chen, et al. Antioxidants (Basel). 2026 Jan;15(1). PMC12838136, F1

Retinal Iron Overload in Diabetic Retinopathy. Hyperglycemia initiates a vicious cycle in the retina involving iron overload and activation of the local renin-angiotensin system (RAS), ultimately leading to retinal damage. The pathological process begins with hyperglycemia, which directly induces heme breakdown, increasing free iron levels. Concurrently, high glucose stimulates initial expression of Angiotensin-II (Ang-II) in Müller cells. This initial surge of Ang-II upregulates key iron metabolism genes (e.g., tfrc, dmt1), further enhancing cellular iron import. The resulting retinal iron overload then activates the G-protein coupled receptor 91 (GPR91) signaling pathway in retinal pigment epithelial cells (RPECs), promoting renin expression. Increased renin activity catalyzes the RAS cascade, leading to a substantial secondary production of Ang-II within the retinal tissue. This newly generated Ang-II, in turn, exacerbates iron dysregulation, creating a self-amplifying local vicious cycle between Ang-II and iron overload that operates across Müller and RPECs, ultimately accelerating retinal injury

Candidate Homo sapiens genes, from OCR of the figure and alias matching: ANGPT2, VPS51, TFRC, DMRT1, SLC11A2, CHMP2B, SLC40A1, SUCNR1, KRAS, HRAS, NRAS, RPE
